Organism: Homo sapiens

Regulation collected from pathway and interaction resources:
- Binding partners, no direction known: ABL1 [DOMINO, SPIKE; PMID 17474147]; PEG10 [HINT, HuRI, IntAct; PMID 33961781, 25416956, 32296183]; UBQLN1 [HPRD, HuRI, IntAct, SPIKE; PMID 16713569, 25416956, 32296183]

Intercellular roles and location: plasma membrane

Target: RTL8C
Identifier: A6ZKI3
Protein name: Retrotransposon Gag-like protein 8C